carnosol
Mus musculus, Comparative Toxicogenomics Database, MeSH C068623

Carnosol results in increased expression of protein:
- Nr4a2, Th (PMID 17047462)
- Hmox1 (PMID 23942037)

Carnosol results in increased phosphorylation of protein:
- Mapk1, Mapk3 (PMID 17047462)

Carnosol results in increased expression of mRNA:
- Hmox1 (PMID 23942037)

Carnosol results in decreased expression of mRNA:
- Tyr (PMID 21071833)

Carnosol results in decreased expression of protein:
- Tyr (PMID 21071833)

Interactions in context:
- carnosol inhibits the reaction [Dietary Fats results in increased expression of BAX protein] (PMID 34678374)
- carnosol inhibits the reaction [Palmitic Acid results in increased expression of BAX protein] (PMID 34678374)
- PRDX3 protein promotes the reaction [carnosol inhibits the reaction [Palmitic Acid results in increased expression of BAX protein]] (PMID 34678374)
- carnosol inhibits the reaction [Dietary Fats results in decreased expression of BCL2 protein] (PMID 34678374)
- carnosol inhibits the reaction [Palmitic Acid results in decreased expression of BCL2 protein] (PMID 34678374)
- PRDX3 protein promotes the reaction [carnosol inhibits the reaction [Palmitic Acid results in decreased expression of BCL2 protein]] (PMID 34678374)
- carnosol inhibits the reaction [[Lipopolysaccharides results in increased susceptibility to bavachinin] which results in increased activity of and results in increased cleavage of CASP1 protein] (PMID 38969277)
- [ODN A151 co-treated with carnosol] inhibits the reaction [[Lipopolysaccharides results in increased susceptibility to bavachinin] which results in increased activity of and results in increased cleavage of CASP1 protein] (PMID 38969277)
- carnosol inhibits the reaction [Dietary Fats results in increased expression of CASP3 protein modified form] (PMID 34678374)
- carnosol inhibits the reaction [Rotenone results in increased activity of CASP3 protein] (PMID 17047462)
- carnosol inhibits the reaction [Dietary Fats results in increased expression of DNM1L protein] (PMID 34678374)
- carnosol inhibits the reaction [Palmitic Acid results in increased expression of DNM1L protein] (PMID 34678374)
- PRDX3 protein promotes the reaction [carnosol inhibits the reaction [Palmitic Acid results in increased expression of DNM1L protein]] (PMID 34678374)
- carnosol inhibits the reaction [Dietary Fats results in increased expression of FIS1 protein] (PMID 34678374)
- carnosol inhibits the reaction [Palmitic Acid results in increased expression of FIS1 protein] (PMID 34678374)
- PRDX3 protein promotes the reaction [carnosol inhibits the reaction [Palmitic Acid results in increased expression of FIS1 protein]] (PMID 34678374)
- Acetylcysteine inhibits the reaction [carnosol results in increased expression of HMOX1 protein] (PMID 23942037)
- HMOX1 protein promotes the reaction [carnosol inhibits the reaction [IFNG protein results in increased abundance of Nitrites]] (PMID 23942037)
- carnosol inhibits the reaction [IFNG protein results in increased abundance of Dinoprostone] (PMID 23942037)
- carnosol inhibits the reaction [IFNG protein results in increased abundance of Nitrites] (PMID 23942037)
- NFE2L2 protein promotes the reaction [carnosol inhibits the reaction [IFNG protein results in increased abundance of Nitrites]] (PMID 23942037)
- tin protoporphyrin IX inhibits the reaction [carnosol inhibits the reaction [IFNG protein results in increased abundance of Nitrites]] (PMID 23942037)
- carnosol inhibits the reaction [[Lipopolysaccharides results in increased susceptibility to bavachinin] which results in increased expression of IL1B protein] (PMID 38969277)
- [ODN A151 co-treated with carnosol] inhibits the reaction [[Lipopolysaccharides results in increased susceptibility to bavachinin] which results in increased expression of IL1B protein] (PMID 38969277)
- carnosol inhibits the reaction [Dietary Fats results in increased expression of MAP3K5 protein] (PMID 34678374)
- carnosol inhibits the reaction [Palmitic Acid results in increased expression of MAP3K5 protein] (PMID 34678374)
- PRDX3 protein promotes the reaction [carnosol inhibits the reaction [Palmitic Acid results in increased expression of MAP3K5 protein]] (PMID 34678374)
- carnosol inhibits the reaction [Dietary Fats results in increased expression of MAPK8 protein modified form] (PMID 34678374)
- carnosol inhibits the reaction [Palmitic Acid results in increased phosphorylation of MAPK8 protein] (PMID 34678374)
- PRDX3 protein promotes the reaction [carnosol inhibits the reaction [Palmitic Acid results in increased phosphorylation of MAPK8 protein]] (PMID 34678374)
- carnosol inhibits the reaction [Dietary Fats results in increased expression of MAPK9 protein modified form] (PMID 34678374)
- carnosol inhibits the reaction [Palmitic Acid results in increased phosphorylation of MAPK9 protein] (PMID 34678374)
- PRDX3 protein promotes the reaction [carnosol inhibits the reaction [Palmitic Acid results in increased phosphorylation of MAPK9 protein]] (PMID 34678374)
- carnosol inhibits the reaction [Dietary Fats results in decreased expression of MFN2 protein] (PMID 34678374)
- carnosol inhibits the reaction [Palmitic Acid results in decreased expression of MFN2 protein] (PMID 34678374)
- PRDX3 protein promotes the reaction [carnosol inhibits the reaction [Palmitic Acid results in decreased expression of MFN2 protein]] (PMID 34678374)
- NFE2L2 protein promotes the reaction [carnosol inhibits the reaction [Lipopolysaccharides results in increased abundance of Nitrites]] (PMID 23942037)
- carnosol inhibits the reaction [Dietary Fats results in increased expression of PARP1 protein modified form] (PMID 34678374)
- carnosol inhibits the reaction [Palmitic Acid results in increased expression of PARP1 protein modified form] (PMID 34678374)
- PRDX3 protein promotes the reaction [carnosol inhibits the reaction [Palmitic Acid results in increased expression of PARP1 protein modified form]] (PMID 34678374)
- carnosol binds to and results in increased expression of PRDX3 protein (PMID 34678374)
- carnosol inhibits the reaction [Dietary Fats results in decreased expression of PRDX3 mRNA] (PMID 34678374)
- carnosol inhibits the reaction [Dietary Fats results in decreased expression of PRDX3 protein] (PMID 34678374)
- carnosol inhibits the reaction [Palmitic Acid results in decreased expression of PRDX3 protein] (PMID 34678374)
- 5-iodo-3-((3,5-dibromo-4-hydroxyphenyl)methylene)-2-indolinone inhibits the reaction [carnosol results in increased expression of TH protein] (PMID 17047462)
- carnosol inhibits the reaction [Rotenone results in decreased expression of TH protein] (PMID 17047462)
- U 0126 inhibits the reaction [carnosol results in increased expression of TH protein] (PMID 17047462)
- carnosol inhibits the reaction [Lipopolysaccharides results in increased expression of TNF protein] (PMID 23942037)

Effects on cell and tissue processes:
- carnosol inhibits the reaction [Palmitic Acid results in increased ATP metabolic process], in Liver, Hepatocytes, Cell Line (PMID 34678374)
- carnosol inhibits the reaction [[Palmitic Acid results in increased ATP metabolic process] which results in decreased abundance of Adenosine Triphosphate], in Liver, Hepatocytes, Cell Line (PMID 34678374)
- carnosol inhibits the reaction [Dietary Fats results in decreased cholesterol homeostasis], in Serum (PMID 34678374)
- carnosol inhibits the reaction [[Dietary Fats results in decreased cholesterol homeostasis] which results in increased abundance of Cholesterol], in Serum (PMID 34678374)
- carnosol promotes the reaction [Hemin results in increased heme catabolic process], in Microglia, Cell Line (PMID 23942037)
- carnosol promotes the reaction [[Hemin results in increased heme catabolic process] which results in increased abundance of Bilirubin], in Microglia, Cell Line (PMID 23942037)
- carnosol results in increased heme catabolic process, in Microglia, Cell Line (PMID 23942037)
- [carnosol results in increased heme catabolic process] which results in increased abundance of Bilirubin, in Microglia, Cell Line (PMID 23942037)
- carnosol inhibits the reaction [Palmitic Acid results in increased negative regulation of cell population proliferation], in Liver, Hepatocytes, Cell Line (PMID 34678374)
- carnosol inhibits the reaction [Palmitic Acid results in increased negative regulation of mitochondrial membrane potential], in Liver, Hepatocytes, Cell Line, Mitochondria (PMID 34678374)
- PRDX3 protein promotes the reaction [carnosol inhibits the reaction [Palmitic Acid results in increased negative regulation of mitochondrial membrane potential]], in Liver, Hepatocytes, Cell Line, Mitochondria (PMID 34678374)
- carnosol inhibits the reaction [Palmitic Acid results in increased positive regulation of apoptotic process], in Liver, Hepatocytes, Cell Line (PMID 34678374)
- carnosol inhibits the reaction [Palmitic Acid results in increased positive regulation of hydrogen peroxide biosynthetic process], in Liver, Hepatocytes, Cell Line (PMID 34678374)
- carnosol inhibits the reaction [Dietary Fats results in increased positive regulation of lipid storage], in Liver (PMID 34678374)
- carnosol inhibits the reaction [Palmitic Acid results in increased positive regulation of lipid storage], in Liver, Hepatocytes, Cell Line (PMID 34678374)
- carnosol inhibits the reaction [Lipopolysaccharides results in increased positive regulation of nitric oxide biosynthetic process], in Microglia, Cell Line (PMID 23942037)
- carnosol inhibits the reaction [Palmitic Acid results in increased positive regulation of reactive oxygen species biosynthetic process], in Liver, Hepatocytes, Cell Line, Mitochondria (PMID 34678374)
- PRDX3 protein promotes the reaction [carnosol inhibits the reaction [Palmitic Acid results in increased positive regulation of reactive oxygen species biosynthetic process]], in Liver, Hepatocytes, Cell Line, Mitochondria (PMID 34678374)
- carnosol inhibits the reaction [Dietary Fats results in decreased triglyceride homeostasis], in Serum (PMID 34678374)
- carnosol inhibits the reaction [[Dietary Fats results in decreased triglyceride homeostasis] which results in increased abundance of Triglycerides], in Serum (PMID 34678374)
